beta-galactosidase
KEGG ortholog K01190
Symbol: lacZ
EC: 3.2.1.23

## Reactions catalysed
Galactan + H2O <=> D-Galactose + Galactan (R01105)
Lactose + H2O <=> alpha-D-Glucose + D-Galactose (R01678)
Lactosylceramide + H2O <=> Glucosylceramide + D-Galactose (R03355)
3-Ketolactose + H2O <=> 3-Keto-beta-D-galactose + beta-D-Glucose (R04783)
Lactose + H2O <=> D-Glucose + beta-D-Galactose (R06114)

## Pathways
Galactose metabolism (map00052)
Other glycan degradation (map00511)
Sphingolipid metabolism (map00600)
Metabolic pathways (map01100)

## Functional classification
Enzymes > 3. Hydrolases > 3.2  Glycosylases > 3.2.1  Glycosidases, i.e. enzymes that hydrolyse O- and S-glycosyl compounds > 3.2.1.23  beta-galactosidase

## Genes in model organisms
Arabidopsis thaliana (thale cress): AT3G54440
Escherichia coli K-12 MG1655: lacZ
Bacillus subtilis subsp. subtilis 168: yesZ
Oryza sativa japonica (Japanese rice): 4325748

## Cross-references
COG: COG3250
GO: 0004565
CAZy: GH2

## References
Kalnins A et al. Sequence of the lacZ gene of Escherichia coli. EMBO J 2:593-7 (1983) PMID:6313347
Ochiai A et al. Plant cell wall degradation by saprophytic Bacillus subtilis strains: gene clusters responsible for rhamnogalacturonan depolymerization. Appl Environ Microbiol 73:3803-13 (2007) doi:10.1128/AEM.00147-07
